Rienksma2014 - Genome-scale constraint-based metabolic model of M.tuberculosis (BioModels MODEL1411110000): Fatty acid biosynthesis
Organism: Mycobacterium tuberculosis
3 reactions and 20 genes.

- 2 Palmitoyl-CoA + hexacosanoyl-CoA + Tetracosanoyl-CoA + Eicosanoyl-CoA + 3 Stearoyl-CoA + 10 1,2-Diacyl-sn-glycerol + nonadecanoyl-COA + pentadecanoyl-CoA => 10 Coenzyme A + 10 Triacylglycerol in the cytoplasm. MNXR87026, encoded by Rv3130c or Rv3734c or Rv3234c or Rv3088 or Rv0221 or Rv0895 or Rv1425 or Rv1760 or Rv2285 or Rv2484c or Rv3087 or Rv3233c or Rv3371 or Rv3480c or Rv3740c.
- Acetoacetate + Succinyl-CoA <=> Succinate + Acetoacetyl-CoA in the cytoplasm. R00410 (EC 2.8.3.5), encoded by Rv2504c and Rv2503c.
- ATP + HCO3- + H+ + Propanoyl-CoA => ADP + Orthophosphate + (S)-Methylmalonyl-CoA in the cytoplasm. R01859, encoded by Rv3285 and Rv3280 and Rv3281.

Genes: Rv3130c, Rv3734c, Rv3234c, Rv3088, Rv0221, Rv0895, Rv1425, Rv1760, Rv2285, Rv2484c, Rv3087, Rv3233c, Rv3371, Rv3480c, Rv3740c, Rv2504c, Rv2503c, Rv3285, Rv3280, Rv3281